One subsystem of Casini2022 - Methanothermobacter marburgensis Marburg (BioModels MODEL2211290003), a genome-scale metabolic model of Methanothermobacter marburgensis str. Marburg: 2 reactions and 2 genes.

reaction | equation | compartment | EC | gene rule | PMID
hpt: Hypoxanthine phosphoribosyltransferase (Hypoxanthine) | Hypoxanthine + 5-Phospho-alpha-D-ribose 1-diphosphate <=> 5'-IMP, ribosylhypoxanthine monophosphate, inosinate, inosine monophosphate + Diphosphate + Intracellular proton, H+_c | cytosol | 2.4.2.8 | ISG34_08420 | -
Ade: Adenine deaminase | Adenine + Intracellular proton, H+_c + H2O <=> Hypoxanthine + Ammonia | cytosol | 3.5.4.2 | ISG34_06205 | -

Genes: ISG34_08420, ISG34_06205

Subsystem: Purine Biosynthesis (Salvage)